Organism: Caulobacter crescentus CB15
Source: RegPrecise 3
Regulator type: RNA regulatory element
Size: 3 genes in 2 operons
Method: comparative genomics reconstruction; positions are relative to the first gene's start codon

Regulated operons:
Operon metE
  Element: TCTGTTGCCGTTGTC... at -345 (score 98.6)
  metE (CC0482): 5-methyltetrahydropteroyltriglutamate--homocysteine methyltransferase (EC 2.1.1.14)
Operon btuB-cbiP
  Element: GCTCTAGCTTCGCGT... at -324 (score 128.8)
  btuB (CC1750): Outer membrane vitamin B12 receptor BtuB
  cbiP (CC1751): Cobyric acid synthase

Regulon: Cobalamin regulon
Biological process: Cobalamin biosynthesis
Effector: Adenosylcobalamin
Regulator family: RF00174
Regulog: Cobalamin - Caulobacterales
